Ribosylhopane + L-Glutamate <=> Aminobacteriohopanetriol + 2-Oxoglutarate
KEGG reaction R11118

## Equation
Ribosylhopane + L-Glutamate <=> Aminobacteriohopanetriol + 2-Oxoglutarate

## Compounds
  L-Glutamate (C00025, C5H9NO4)
  2-Oxoglutarate (C00026, C5H6O5)
  Ribosylhopane (C21118, C35H60O4)
  Aminobacteriohopanetriol (C21123, C35H63NO3)

## Substrate-product pairs
  L-Glutamate / 2-Oxoglutarate (RC00006)
